# Musk (muscle associated receptor tyrosine kinase)

Organism: Rattus norvegicus
Source: PhosphoSitePlus regulatory sites

Modified sites with a known effect (4):
- Y553 phosphorylation: RLHPNPMyQRMPLLL | function: phosphorylation; enzymatic activity, induced | note: promotes MuSK phosphorylation; promotes AChRb clustering and phosphorylation | PMID 10619845
- Y750 phosphorylation: FGLSRNIySADYYKA | domain PK_Tyr_Ser-Thr | function: phosphorylation; enzymatic activity, induced | note: promotes MuSK phosphorylation; promotes AChRb clustering and phosphorylation | PMID 10619845
- Y754 phosphorylation: RNIYSADyYKADGND | domain PK_Tyr_Ser-Thr | function: phosphorylation; enzymatic activity, induced | note: promotes MuSK phosphorylation; promotes AChRb clustering and phosphorylation | PMID 10619845
- Y755 phosphorylation: NIYSADYyKADGNDA | domain PK_Tyr_Ser-Thr | function: phosphorylation; enzymatic activity, induced | note: promotes MuSK phosphorylation; promotes AChRb clustering and phosphorylation | PMID 10619845

Protein type: EC 2.7.10.1; KINASE; Kinase, protein; Membrane protein, integral; Protein kinase, TK; Protein kinase, tyrosine (receptor)
UniProt: Q62838
